EC 5.1.3.11: cellobiose epimerase (BRENDA) (part 4 of 5)

Variants (continued):
- H374A (production by site-directed mutagenesis, complete loss of activity towards cellobiose and lactose); Ruminococcus albus [Ito 2009]
- H374K (production by site-directed mutagenesis, complete loss of activity towards cellobiose and lactose); Ruminococcus albus [Ito 2009]
- H374R (production by site-directed mutagenesis, complete loss of activity towards cellobiose and lactose); Ruminococcus albus [Ito 2009]
- isolation of an enzyme mutant with 1.3fold increased lactulose production acctivity and increased thermostability (over 75°C) compared to the wild-type. Lactulose production using cells immobilized on calcium-alginate and expressing thermostable cellobiose 2-epimerase, method development and evaluation, overview. The immobilized enzyme shows increased stability and retains 80% activity after 4 reaction cycles; Caldicellulosiruptor saccharolyticus [Park 2016]
- M106T (mutant is active); Ruminococcus albus [Ito 2009]
- M179T (mutant is active); Ruminococcus albus [Ito 2009]
- M212T (mutant is active); Ruminococcus albus [Ito 2009]
- M251T (mutant is inactive); Ruminococcus albus [Ito 2009]
- M270T (mutant is active); Ruminococcus albus [Ito 2009]
- M378T (mutant is inactive); Ruminococcus albus [Ito 2009]
- M380T (mutant is active); Ruminococcus albus [Ito 2009]
- M62T (mutant is active); Ruminococcus albus [Ito 2009]
- M95T (mutant is active); Ruminococcus albus [Ito 2009]
- M96T (mutant is active); Ruminococcus albus [Ito 2009]
- N365P (site-directed mutagenesis, the mutant shows increased thermostability compared to the wild-type enzyme); Caldicellulosiruptor saccharolyticus [Shen 2015]
- R377A (production by site-directed mutagenesis, mutant retains 43% of the activity toward cellobiose and 23% activity toward lactose, compaired to the wild type); Ruminococcus albus [Ito 2009]
- R377H (production by site-directed mutagenesis, complete loss of activity towards cellobiose and lactose); Ruminococcus albus [Ito 2009]
- R52A (production by site-directed mutagenesis, complete loss of activity towards cellobiose and lactose); Ruminococcus albus [Ito 2009]
- R52H (production by site-directed mutagenesis, complete loss of activity towards cellobiose and lactose); Ruminococcus albus [Ito 2009]
- R52K (production by site-directed mutagenesis, complete loss of activity towards cellobiose and lactose); Ruminococcus albus [Ito 2009]
- R5M/A12S/F231L/K328I (random mutagenesis, the mutant shows increased activity compared to the wild-type); Caldicellulosiruptor saccharolyticus [Shen 2016]
- R5M/A12S/F231L/K328I (t1/2 at 80°C decreases approximately 24 min compared with that of the wild-type enzyme); Caldicellulosiruptor saccharolyticus [Shen 2016]
- R5M/A12S/I52V/F231L/K328I (t1/2 at 80°C increases approximately 18 min compared with that of the wild-type enzyme. The mutant enzyme retains higher activity than the wild-type enzyme at low temperatures. The mutant enzyme shows a broader pH-activity profile than the wild-type enzyme. The yields of lactulose and epilactose catalyzed from lactose by the wild-type enzyme reaches around 57% and 16%, respectively, after 4 h. The concentration of lactulose catalyzed by mutant enzyme R5M/A12S/I52V/F231L/K328I rapidly increases from 0 min to 90 min and then increases gradually to the steady-state level with a yield of lactulose up to approximately 76%. No obvious epilactose is detected at any time); Caldicellulosiruptor saccharolyticus [Shen 2016]
- R5M/I52V/A12S/K328I/F231L (random mutagnesis, the mutant shows 2.8 and 3.0fold increases in specific activity and kcat/Km for lactulose production, respectively, without compromising thermostability. The yield of lactulose catalyzed by mutant G4-C5 increases to approximately 76% with no obvious epilactose detected, indicating that mutant G4-C5 is more suitable for lactulose production than the wild-type enzyme); Caldicellulosiruptor saccharolyticus [Shen 2016]
- S180P (site-directed mutagenesis, the mutant shows increased thermostability compared to the wild-type enzyme); Caldicellulosiruptor saccharolyticus [Shen 2015]
- S304G (site-directed mutagenesis, the mutant shows reduced thermostability compared to the wild-type enzyme); Caldicellulosiruptor saccharolyticus [Shen 2015]
- S351G (site-directed mutagenesis, the mutant shows increased thermostability compared to the wild-type enzyme); Caldicellulosiruptor saccharolyticus [Shen 2015]
- S99P (site-directed mutagenesis, the mutant shows highly reduced thermostability compared to the wild-type enzyme); Caldicellulosiruptor saccharolyticus [Shen 2015]
- T110G (site-directed mutagenesis, the mutant shows reduced thermostability compared to the wild-type enzyme); Caldicellulosiruptor saccharolyticus [Shen 2015]
- W249F (mutant completely loses acitivity toward cellobiose and lactose); Ruminococcus albus [Ito 2009]
- W303F (11% and 1.9% activity toward cellobiose and lactose, compared to the wild type, contributes to catalysis, residue protrudes into the active-site cleft in the model core barrel structure); Ruminococcus albus [Ito 2009]
- W304F (mutant completely loses acitivity toward cellobiose and lactose); Ruminococcus albus [Ito 2009]
- W369A (site-directed mutagenesis); Ruminococcus albus [Fujiwara 2013]
- W55F (mutant is active, the specific activities toward cellobiose and lactose of the mutant retains more than 80% of those of the wild type enzyme although their Km values are increase greatly); Ruminococcus albus [Ito 2009]
- Y114A (site-directed mutagenesis, the mutant shows reduced activity at 37°C compared to wild-type and inactivation at 65°C); Caldicellulosiruptor saccharolyticus [Park 2017]
- Y114C (site-directed mutagenesis, the mutant shows reduced activity at 37°C compared to wild-type and inactivation at 65°C); Caldicellulosiruptor saccharolyticus [Park 2017]
- Y114D (site-directed mutagenesis, the mutant shows reduced activity at 37°C compared to wild-type and inactivation at 65°C); Caldicellulosiruptor saccharolyticus [Park 2017]
- Y114E (site-directed mutagenesis, the mutation leads to increased release of a byproduct, lactulose, from lactose at 65°C, while its activity is low at 37°C. The Y114E mutation increases isomerization of lactose, while decreasing the epimerization of lactose); Caldicellulosiruptor saccharolyticus [Park 2017]
- Y114F (site-directed mutagenesis, the mutant shows reduced activity at 37°C compared to wild-type and inactivation at 65°C); Caldicellulosiruptor saccharolyticus [Park 2017]
- Y114G (site-directed mutagenesis, the mutant shows reduced activity at 37°C compared to wild-type and inactivation at 65°C); Caldicellulosiruptor saccharolyticus [Park 2017]
- Y114H (site-directed mutagenesis, the mutant shows reduced activity at 37°C compared to wild-type and inactivation at 65°C); Caldicellulosiruptor saccharolyticus [Park 2017]
- Y114I (site-directed mutagenesis, the mutant shows reduced activity at 37°C compared to wild-type and inactivation at 65°C); Caldicellulosiruptor saccharolyticus [Park 2017]
- Y114K (site-directed mutagenesis, the mutant shows reduced activity at 37°C compared to wild-type and inactivation at 65°C); Caldicellulosiruptor saccharolyticus [Park 2017]
- Y114L (site-directed mutagenesis, the mutant shows reduced activity at 37°C compared to wild-type and inactivation at 65°C); Caldicellulosiruptor saccharolyticus [Park 2017]
- Y114M (site-directed mutagenesis, the mutant shows reduced activity at 37°C compared to wild-type and inactivation at 65°C); Caldicellulosiruptor saccharolyticus [Park 2017]
- Y114N (site-directed mutagenesis, the mutant shows reduced activity at 37°C compared to wild-type and inactivation at 65°C); Caldicellulosiruptor saccharolyticus [Park 2017]
- Y114P (site-directed mutagenesis, the mutant shows reduced activity at 37°C compared to wild-type and inactivation at 65°C); Caldicellulosiruptor saccharolyticus [Park 2017]
- Y114Q (site-directed mutagenesis, the mutant shows reduced activity at 37°C compared to wild-type and inactivation at 65°C); Caldicellulosiruptor saccharolyticus [Park 2017]
- Y114R (site-directed mutagenesis, the mutant shows reduced activity at 37°C compared to wild-type and inactivation at 65°C); Caldicellulosiruptor saccharolyticus [Park 2017]
- Y114S (site-directed mutagenesis, the mutant shows reduced activity at 37°C compared to wild-type and inactivation at 65°C); Caldicellulosiruptor saccharolyticus [Park 2017]
- Y114T (site-directed mutagenesis, the mutant shows reduced activity at 37°C compared to wild-type and inactivation at 65°C); Caldicellulosiruptor saccharolyticus [Park 2017]
- Y114V (site-directed mutagenesis, the mutant shows reduced activity at 37°C compared to wild-type and inactivation at 65°C); Caldicellulosiruptor saccharolyticus [Park 2017]
- Y114W (site-directed mutagenesis, the mutant shows reduced activity at 37°C compared to wild-type and inactivation at 65°C); Caldicellulosiruptor saccharolyticus [Park 2017]

Subunits:
- enzyme structure modeling with bound mannose, three-dimensional structure, overview; Ruminococcus albus [Fujiwara 2013]
- enzyme three-dimensional structure, overview; Caldicellulosiruptor saccharolyticus [Shen 2016]
- three-dimensional structure analysis; Caldicellulosiruptor saccharolyticus [Shen 2015]
- three-dimensional structure and substrate binding structure analysis, residues Tyr114 and Asn184 play an important role in binding epilactose, overview. The active site, with its triple histidine center, is located inside the (alpha/alpha)6 barrel structure of the catalytic domain; Caldicellulosiruptor saccharolyticus [Park 2017]
- x * 42000, about, recombinant His-tagged enzyme, SDS-PAGE; Ruminococcus albus, Bacteroides fragilis, Rhodothermus marinus, Dyadobacter fermentans, Firmicutes bacterium [Kuschel 2017]
- x * 42000, about, recombinant His-tagged enzyme, SDS-PAGE, x * 47400, about, sequence calculation; Butyrivibrio sp. AE2015 [Kuschel 2017]
- x * 42000, recombinant detagged enzyme, SDS-PAGE, x * 47300, about sequence calculation; Caldicellulosiruptor saccharolyticus [Kuschel 2016]
- x * 42000, recombinant detagged enzyme, SDS-PAGE, x * 47500, about sequence calculation; Dictyoglomus turgidum [Kuschel 2016]
- x * 43000, SDS-PAGE; Ruminococcus albus [Saburi 2016]
- x * 44800, recombinant enzyme, SDS-PAGE; uncultured bacterium [Wasaki 2015]
- x * 46500, recombinant enzyme, SDS-PAGE; Thermoanaerobacterium saccharolyticum [Chen 2015]
- x * 46600, recombinant enzyme, SDS-PAGE; uncultured bacterium [Wasaki 2015]
- x * 46963, calculated, x * 46700, SDS-PAGE; [Eubacterium] cellulosolvens [Taguchi 2008]
- x * 47000, recombinant His-tagged enzyme, SDS-PAGE; Caldicellulosiruptor saccharolyticus [Kim 2012a]
- monomer (1 * 43100, SDS-PAGE); Ruminococcus albus [Ito 2008]
- monomer (1 * 46300, about, sequence calculation, 1 * 43000, recombinant His6-tagged enzyme, SDS-PAGE); Caldicellulosiruptor obsidiansis [Chen 2017]
- monomer (1 * 47000, SDS-PAGE); Caldicellulosiruptor saccharolyticus, Spirochaeta thermophila [Park 2011, Park 2013]
- monomer (1 * 47000, recombinant His-tagged enzyme, SDS-PAGE, 1 * 47200, about, recombinant His-tagged enzyme, sequence calculation); Dictyoglomus turgidum [Kim 2012b]
- monomer (1 * 47340, calculated from amino acid sequence); Caldicellulosiruptor saccharolyticus [Park 2011]

Molecular weight:
- 41100 Da (determined by SDS-PAGE, the mass discrepancy putatively results from partial hydrolysis at the C-terminus during expression or in the purification steps); Bacteroides fragilis [Senoura 2009]
- 42000 Da; Caldicellulosiruptor saccharolyticus [Kuschel 2016]
- 43000 Da (recombinant His6-tagged enzyme, gel filtration); Caldicellulosiruptor obsidiansis [Chen 2017]
- 43100 Da (1 * 43100, SDS-PAGE); Ruminococcus albus [Ito 2008]
- 43100 Da (SDS-PAGE); Ruminococcus albus [Ito 2007]
- 43700 Da (approximate molecular weight for wild type and mutant proteins, determined by SDS-PAGE); Ruminococcus albus [Ito 2009]
- 44000 Da (gel filtration); Ruminococcus albus [Ito 2008]
- 45780 Da (calculated by amino acid sequence, confirmed by SDS-PAGE); Bacteroides fragilis [Senoura 2009]
- 46700 Da (x * 46963, calculated, x * 46700, SDS-PAGE); [Eubacterium] cellulosolvens [Taguchi 2008]
- 46963 Da (x * 46963, calculated, x * 46700, SDS-PAGE); [Eubacterium] cellulosolvens [Taguchi 2008]
- 47000 Da (SDS-PAGE, gel filtration); Spirochaeta thermophila [Park 2013]
- 47000 Da (gel filtration); Caldicellulosiruptor saccharolyticus [Park 2011]
- 47000 Da (recombinant His-tagged enzyme, gel filtration); Dictyoglomus turgidum [Kim 2012b]
- 47000 Da (x * 47000, recombinant His-tagged enzyme, SDS-PAGE); Caldicellulosiruptor saccharolyticus [Kim 2012a]
- 47200 Da (1 * 47000, recombinant His-tagged enzyme, SDS-PAGE, 1 * 47200, about, recombinant His-tagged enzyme, sequence calculation); Dictyoglomus turgidum [Kim 2012b]
- 47340 Da (1 * 47340, calculated from amino acid sequence); Caldicellulosiruptor saccharolyticus [Park 2011]

pH optimum:
- 6.3; Rhodothermus marinus, Pedobacter heparinus [Ojima 2011, Sato 2012, Saburi 2016]
- 6.3 (assay at); Rhodothermus marinus [Kuschel 2017]
- 7; Ruminococcus albus, Dictyoglomus turgidum, Caldicellulosiruptor saccharolyticus, Spirochaeta thermophila, Thermoanaerobacterium saccharolyticum [Amein 1969, Kim 2012b, Wu 2017, Saburi 2016, Park 2013, Chen 2015, Kuschel 2016]
- 7 (assay at); Butyrivibrio sp. AE2015 [Kuschel 2017]
- 7-8.5; [Eubacterium] cellulosolvens [Taguchi 2008]
- 7.3; Herpetosiphon aurantiacus [Saburi 2016]
- 7.5; Ruminococcus albus, Caldicellulosiruptor saccharolyticus, uncultured bacterium, [Eubacterium] cellulosolvens, Bacteroides fragilis, Dictyoglomus turgidum, Caldicellulosiruptor obsidiansis [Ito 2008, Park 2011, Wasaki 2015, Saburi 2016, Shen 2016, Wang 2015, Kuschel 2016, Chen 2017]
- 7.5 (assay at); Bacteroides fragilis, Caldicellulosiruptor saccharolyticus, Ruminococcus albus, Firmicutes bacterium [Senoura 2009, Kim 2012a, Kim 2013, Shen 2016, Wang 2015, Kuschel 2017, Park 2017]
- 7.5 (substrate lactose, recombinant enzyme); Dysgonomonas gadei [Krewinkel 2015]
- 7.5 (wild-type and mutant enzymes); Caldicellulosiruptor saccharolyticus [Shen 2015]
- 7.5 (wild-type enzyme, mutant enzyme E161D/S180P/S351G, mutant enzyme E161D/N365P); Caldicellulosiruptor saccharolyticus [Shen 2015]
- 7.7; Dyadobacter fermentans, Saccharophagus degradans, Spirosoma linguale [Saburi 2016]
- 7.7 (assay at); Dyadobacter fermentans [Kuschel 2017]
- 7.8; Ruminococcus albus [Ito 2007]
- 8; Cellvibrio vulgaris [Saburi 2015, Saburi 2016]
- 8 (substrate lactose, recombinant enzyme); Cellulosilyticum lentocellum [Krewinkel 2015]
- 8.4; Flavobacterium johnsoniae [Saburi 2016]
- 8.8; Teredinibacter turnerae [Saburi 2016]

pH range:
- 3-9 (activity range, profile, overview); Rhodothermus marinus [Sato 2012]
- 5-5.5 (no activity); Ruminococcus albus [Ito 2009]
- 6-8 (at pH 6.5-7.5, the activity is over 80% of maximal activity, but decrease gradually at pH above pH 8.0 or below pH 6.0); Caldicellulosiruptor saccharolyticus [Wu 2017]
- 6-8 (pH 6.0: about 60% of maximal activity, pH 8.0: about 50% of maximal activity); Spirochaeta thermophila [Park 2013]
- 6-8.5 (activity range, the mutant E161D/N365P showed a broader pH/activity profile than wild type enzyme, especially at basic side); Caldicellulosiruptor saccharolyticus [Shen 2015]
- 6-8.5 (over 60% activity within this range); Caldicellulosiruptor saccharolyticus [Wang 2015]
- 6-8.5 (the mutant E161D/N365P shows a broader pH/activity profile than wild type enzyme, especially at basic side. At pH 8.5, the activity decreases about 16% and 5% for wild-type enzyme and mutant E161D/N365P, respectively. At pH 6.0, about 44%, 40% and 55% of the maximum activity is obtained for wild-type enzyme, mutant enzyme E161D/S180P/S351G and mutant enzyme E161D/N365P, respectively); Caldicellulosiruptor saccharolyticus [Shen 2015]
- 6-9.5 (activity); Ruminococcus albus [Ito 2009]
- 7.9-9 (narrow activity range, profile overview); Cellvibrio vulgaris [Saburi 2015]

Temperature optimum:
- 16 °C (maximum activity when reaction mixture is incubated for 25 h); Ruminococcus albus [Amein 1969]
- 25 °C; uncultured bacterium [Wasaki 2015]
- 30 °C; Ruminococcus albus, uncultured bacterium [Ito 2008, Wasaki 2015, Saburi 2016]
- 30 °C (assay at); Ruminococcus albus, Bacteroides fragilis [Ito 2007, Senoura 2009, Ito 2009, Kuschel 2017]
- 31 °C (maximum activity when reaction mixture is incubated for 5.5 h); Ruminococcus albus [Amein 1969]
- 35 °C; [Eubacterium] cellulosolvens, Flavobacterium johnsoniae, Pedobacter heparinus, Saccharophagus degradans, Teredinibacter turnerae [Taguchi 2008, Saburi 2016]
- 37 °C (assay at); Caldicellulosiruptor saccharolyticus [Park 2017]
- 40 °C; Cellvibrio vulgaris [Saburi 2016]
- 40 °C (substrate lactose, recombinant enzyme); Cellulosilyticum lentocellum, Dysgonomonas gadei [Krewinkel 2015]
- 45 °C; Cellvibrio vulgaris, Bacteroides fragilis, Herpetosiphon aurantiacus, Spirosoma linguale [Saburi 2015, Saburi 2016]
- 45 °C (assay at); Bacteroides fragilis, Firmicutes bacterium [Kuschel 2017]
- 45 °C (optimum); Bacteroides fragilis [Senoura 2009]
- 50 °C; Dyadobacter fermentans, Caldicellulosiruptor saccharolyticus, Dictyoglomus turgidum [Saburi 2016, Kuschel 2016]
- 50 °C (assay at); Dyadobacter fermentans [Kuschel 2017]
- 60 °C; Spirochaeta thermophila, Thermoanaerobacterium saccharolyticum [Saburi 2016, Park 2013, Chen 2015]
- 60 °C (assay at); Butyrivibrio sp. AE2015 [Kuschel 2017]
- 70 °C; Dictyoglomus turgidum, Caldicellulosiruptor obsidiansis [Kim 2012b, Saburi 2016, Kuschel 2016, Chen 2017]
- 75 °C; Caldicellulosiruptor saccharolyticus [Park 2011, Saburi 2016]
- 8 °C (assay at); Flavobacterium johnsoniae, Pedobacter heparinus [Krewinkel 2014]
- 80 °C; Caldicellulosiruptor saccharolyticus, Rhodothermus marinus [Kim 2012a, Ojima 2011, Sato 2012, Saburi 2016, Shen 2016, Wang 2015, Kuschel 2016]
- 80 °C (assay at); Caldicellulosiruptor saccharolyticus, Rhodothermus marinus [Kim 2013, Wu 2017, Shen 2016, Wang 2015, Kuschel 2017, Shen 2015]
- 80 °C (wild-type enzyme); Caldicellulosiruptor saccharolyticus [Shen 2015]
- 85 °C (mutant E161D/S180P/S351G); Caldicellulosiruptor saccharolyticus [Shen 2015]
- 87.5 °C (mutant E161D/N365P); Caldicellulosiruptor saccharolyticus [Shen 2015]

Temperature range:
- 10-50 °C (activity range, profile overview); Cellvibrio vulgaris [Saburi 2015]
- 10-90 °C (activity range, above 10% of maximal activity within this range); Caldicellulosiruptor saccharolyticus [Wang 2015]
- 50-100 °C (activity range, profile, overview); Rhodothermus marinus [Sato 2012]
- 50-70 °C (50°C: about 80% of maximal activity, 70°C: about 60% of maximal activity); Spirochaeta thermophila [Park 2013]
- 50-90 °C (high activity within this range); Rhodothermus marinus [Ojima 2011]

pI:
- 6.3 (sequence calculation); Rhodothermus marinus [Ojima 2011]

pH stability:
- 2.2-9.5 (stable at); Spirosoma linguale [Saburi 2016]
- 3.2-10.2 (stable at); Dyadobacter fermentans [Saburi 2016]
- 3.2-10.8 (purified recombinant enzyme, stable at); Rhodothermus marinus [Ojima 2011]
- 3.2-10.8 (stable at); Rhodothermus marinus [Saburi 2016]
- 3.4-10.2 (stable at); Teredinibacter turnerae [Saburi 2016]
- 4-8 (stable at); [Eubacterium] cellulosolvens [Saburi 2016]
- 4.7-10.8 (stable at); Saccharophagus degradans [Saburi 2016]
- 4.7-9.8 (stable at); Flavobacterium johnsoniae [Saburi 2016]
- 5-8 (purified recombinant enzyme, stable over a broad pH range, with nearly 80% of activity remaining at pH 5.0-8.5 after 40 min pre-treatment); Caldicellulosiruptor saccharolyticus [Wu 2017]
- 5.2-10 (EpiA retains over 90% of its activity at pH values in the range of 5.2-10.0 and temperatures below 40°C following the pH (at 4°C for 24 h) and heat (at pH 8.0 for 30 min) treatment processes, respectively); Cellvibrio vulgaris [Saburi 2015]
- 5.2-10 (stable at); Cellvibrio vulgaris [Saburi 2016]
- 5.3-11.8 (stable at); Pedobacter heparinus [Saburi 2016]
- 8-9.4 (stable at); Herpetosiphon aurantiacus [Saburi 2016]

Thermal stability:
- the enzyme displays first-order kinetics for thermal inactivation, and the half-lives (inactivation rate constants) at 65°C, 70°C, 75°C, and 80°C are 74 h, 34 h, 16h , and 5 h, respectively; Caldicellulosiruptor saccharolyticus [Kim 2012a]
- 23 °C (unstable); Ruminococcus albus [Tyler 1967]
- 30 °C (stable up to); Flavobacterium johnsoniae, Pedobacter heparinus, Saccharophagus degradans [Saburi 2016]
- 38 °C (rapid loss of activity); Ruminococcus albus [Tyler 1967]
- 40 °C (EpiA retains over 90% of its activity at pH values in the range of 5.2-10.0 and temperatures below 40°C following the pH (at 4°C for 24 h) and heat (at pH 8.0 for 30 min) treatment processes, respectively); Cellvibrio vulgaris [Saburi 2015]
- 40 °C (stable up to); [Eubacterium] cellulosolvens, Cellvibrio vulgaris [Saburi 2016]
- 45 °C (stable up to); Teredinibacter turnerae [Saburi 2016]
- 50 °C (stable up to); Dyadobacter fermentans, Herpetosiphon aurantiacus, Spirosoma linguale [Saburi 2016]
- 55 °C (half-life: 717 h); Spirochaeta thermophila [Park 2013]
- 60 °C (half-life is 77 h); Caldicellulosiruptor obsidiansis [Chen 2017]
- 60 °C (half-life: 124 h); Spirochaeta thermophila [Park 2013]
- 60 °C (stable up to); Spirochaeta thermophila [Saburi 2016]
- 60-80 °C (the half-lives of the enzyme at 60°C, 65°C, 70°C, 75°C, and 80°C are 142, 71, 35, 18, and 4.6 h, respectively); Caldicellulosiruptor saccharolyticus [Park 2011]
- 65 °C (half-life is 57 h); Caldicellulosiruptor obsidiansis [Chen 2017]
- 65 °C (half-life: 28 h); Spirochaeta thermophila [Park 2013]
- 65-85 °C (purified recombinant His-tagged enzyme, thermal inactivation of the cellobiose 2-epimerase follows first-order kinetics and the half-lives of the enzyme at 65°C, 70°C, 75°C, 80°C, and 85°C are 79 h, 55 h, 35 h, 20 h, and 4.8 h, respectively); Dictyoglomus turgidum [Kim 2012b]
- 70 °C (half-life is 23 h); Caldicellulosiruptor obsidiansis [Chen 2017]
- 70 °C (half-life: 0.3 h); Spirochaeta thermophila [Park 2013]
- 75 °C (half-life is 8.1 h); Caldicellulosiruptor obsidiansis [Chen 2017]
- 80 °C (half-life is 2.8 h); Caldicellulosiruptor obsidiansis [Chen 2017]
- 80 °C (purified recombinant enzyme, pH 7.0, 40 min, 80% of original activity is retained below 80°C); Caldicellulosiruptor saccharolyticus [Wu 2017]
- 80 °C (purified recombinant enzyme, stable up to); Rhodothermus marinus [Ojima 2011]
- 80 °C (purified recombinant enzymes, wild-type enzyme CsCE has a half-life of thermal inactivation (t1/2) of approximately 140 min, while the half-lives of mutants E161D/S180P/S351G and E161D/N365P increase to 462.7 min and 554.0 min, respectively); Caldicellulosiruptor saccharolyticus [Shen 2015]
- 80 °C (stable up to); Caldicellulosiruptor saccharolyticus, Rhodothermus marinus, Dictyoglomus turgidum [Saburi 2016]
- 80 °C (t1/2: 141 min (wild-type enzym), 161.2 min (mutant enzyme A12S), 132.5 (mutant enzyme A12S/K328I), 116.9 min (mutant enzyme R5M/A12S/F231L/K328I), 159.4 min (mutant enzyme R5M/A12S/I52V/F231L/K328I)); Caldicellulosiruptor saccharolyticus [Shen 2016]
- 80 °C (t1/2: 141.3 min (wild-type enzyme), 462.7 min (mutant enzyme E161D/S180P/S351G), 554.0 min (mutant enzyme E161D/N365P)); Caldicellulosiruptor saccharolyticus [Shen 2015]
- 85 °C (half-life is 0.6 h); Caldicellulosiruptor obsidiansis [Chen 2017]
- 86.7 °C (the enzyme displays high thermostability with Tm of 86.7 ?C); Caldicellulosiruptor obsidiansis [Chen 2017]
- 87.5 °C (the most thermostable mutant E161D/N365P displays an approximate 20% increase in activity at 87.5°C compared with that at 80°C); Caldicellulosiruptor saccharolyticus [Shen 2015]
- 95 °C (recombinant wild-type enzyme loses more than 80% activity at 95°C, while mutants E161D/S180P/S351G and E161D/N365P retain more than 50% and 70% activity, respectively); Caldicellulosiruptor saccharolyticus [Shen 2015]

Organic solvents:
- guanidine-HCl (half denaturating guanidine-HCl concentration: 3.16 M (wild-type enzyme), 2.97 M (mutant enzyme E161D/S180P/S351G), 3.55 M (mutant enzyme E161D/N365P)); Caldicellulosiruptor saccharolyticus [Shen 2015]

Crystal structure:
- apoenzyme crystal structure comparisons and molecular replacement method using the structure of Ruminococcus albus enzyme (PDB ID 3WKF) as a search model, overview; Caldicellulosiruptor saccharolyticus [Park 2017]
- purified recombinant enzyme in apoform and complexed with D-glucose-D-mannose, epilactose, and reaction intermediate analogue cellobiitol, sitting drop vapor diffusion method, mixing of 500 nl of 5 mg/ml protein in 30 mM Tris-HCl, pH 8.5, and 60 mM NaCl, with 500 nl reservoir solution containing 0.1 M sodium acetate, pH 4.5, and 1.2 M ammonium hydrogen phosphate, 5 days, 20°C, method optimization, X-ray diffraction structure determination and analysis at 1.74-2.19 A resolution; Rhodothermus marinus [Fujiwara 2014]

References:
[Amein 1969] Amein, M.; Leatherwood, J.M. Mechanism of cellobiose epimerase (1969), Biochem. Biophys. Res. Commun., 36, 223-227.
[Tyler 1967] Tyler, T.R.; Leatherwood, J.M. Epimerization of disaccharides by enzyme preparations from Ruminococcus albus (1967), Arch. Biochem. Biophys., 119, 363-367.
[Ito 2007] Ito, S.; Hamada, S.; Yamaguchi, K.; Umene, S.; Ito, H.; Matsui, H.; Ozawa, T.; Taguchi, H.; Watanabe, J.; Wasaki, J.; Ito, S. Cloning and sequencing of the cellobiose 2-epimerase gene from an obligatory anaerobe, Ruminococcus albus (2007), Biochem. Biophys. Res. Commun., 360, 640-645.
[Ito 2008] Ito, S.; Taguchi, H.; Hamada, S.; Kawauchi, S.; Ito, H.; Senoura, T.; Watanabe, J.; Nishimukai, M.; Ito, S.; Matsui, H. Enzymatic properties of cellobiose 2-epimerase from Ruminococcus albus and the synthesis of rare oligosaccharides by the enzyme (2008), Appl. Microbiol. Biotechnol., 79, 433-441.
[Taguchi 2008] Taguchi, H.; Senoura, T.; Hamada, S.; Matsui, H.; Kobayashi, Y.; Watanabe, J.; Wasaki, J.; Ito, S. Cloning and sequencing of the gene for cellobiose 2-epimerase from a ruminal strain of Eubacterium cellulosolvens (2008), FEMS Microbiol. Lett., 287, 34-40.
[Senoura 2009] Senoura, T.; Taguchi, H.; Ito, S.; Hamada, S.; Matsui, H.; Fukiya, S.; Yokota, A.; Watanabe, J.; Wasaki, J.; Ito, S. Identification of the cellobiose 2-epimerase gene in the genome of Bacteroides fragilis NCTC 9343 (2009), Biosci. Biotechnol. Biochem., 73, 400-406.
[Ito 2009] Ito, S.; Hamada, S.; Ito, H.; Matsui, H.; Ozawa, T.; Taguchi, H.; Ito, S. Site-directed mutagenesis of possible catalytic residues of cellobiose 2-epimerase from Ruminococcus albus (2009), Biotechnol. Lett., 31, 1065-1071.
[Park 2011] Park, C.S.; Kim, J.E.; Choi, J.G.; Oh, D.K. Characterization of a recombinant cellobiose 2-epimerase from Caldicellulosiruptor saccharolyticus and its application in the production of mannose from glucose (2011), Appl. Microbiol. Biotechnol., 92, 1187-1196.
[Kim 2012a] Kim, Y.S.; Oh, D.K. Lactulose production from lactose as a single substrate by a thermostable cellobiose 2-epimerase from Caldicellulosiruptor saccharolyticus (2012), Biores. Technol., 104, 668-672.
[Kim 2013] Kim, Y.S.; Kim, J.E.; Oh, D.K. Borate enhances the production of lactulose from lactose by cellobiose 2-epimerase from Caldicellulosiruptor saccharolyticus (2013), Biores. Technol., 128, 809-812.
[Ojima 2011] Ojima, T.; Saburi, W.; Sato, H.; Yamamoto, T.; Mori, H.; Matsui, H. Biochemical characterization of a thermophilic cellobiose 2-epimerase from a thermohalophilic bacterium, Rhodothermus marinus JCM9785 (2011), Biosci. Biotechnol. Biochem., 75, 2162-2168.
[Sato 2012] Sato, H.; Saburi, W.; Ojima, T.; Taguchi, H.; Mori, H.; Matsui, H. Immobilization of a thermostable cellobiose 2-epimerase from Rhodothermus marinus JCM9785 and continuous production of epilactose (2012), Biosci. Biotechnol. Biochem., 76, 1584-1587.
[Kim 2012b] Kim, J.E.; Kim, Y.S.; Kang, L.W.; Oh, D.K. Characterization of a recombinant cellobiose 2-epimerase from Dictyoglomus turgidum that epimerizes and isomerizes beta-1,4- and alpha-1,4-gluco-oligosaccharides (2012), Biotechnol. Lett., 34, 2061-2068.
[Fujiwara 2013] Fujiwara, T.; Saburi, W.; Inoue, S.; Mori, H.; Matsui, H.; Tanaka, I.; Yao, M. Crystal structure of Ruminococcus albus cellobiose 2-epimerase: structural insights into epimerization of unmodified sugar (2013), FEBS Lett., 587, 840-846.
[Fujiwara 2014] Fujiwara, T.; Saburi, W.; Matsui, H.; Mori, H.; Yao, M. Structural insights into the epimerization of beta-1,4-linked oligosaccharides catalyzed by cellobiose 2-epimerase, the sole enzyme epimerizing non-anomeric hydroxyl groups of unmodified sugars (2014), J. Biol. Chem., 289, 3405-3415.
[Wasaki 2015] Wasaki, J.; Taguchi, H.; Senoura, T.; Akasaka, H.; Watanabe, J.; Kawaguchi, K.; Komata, Y.; Hanashiro, K.; Ito, S. Identification and distribution of cellobiose 2-epimerase genes by a PCR-based metagenomic approach (2015), Appl. Microbiol. Biotechnol., 99, 4287-4295 .
[Wu 2017] Wu, L.; Xu, C.; Li, S.; Liang, J.; Xu, H.; Xu, Z. Efficient production of lactulose from whey powder by cellobiose 2-epimerase in an enzymatic membrane reactor (2017), Biores. Technol., 233, 305-312 .
[Saburi 2015] Saburi, W.; Tanaka, Y.; Muto, H.; Inoue, S.; Odaka, R.; Nishimoto, M.; Kitaoka, M.; Mori, H. Functional reassignment of Cellvibrio vulgaris EpiA to cellobiose 2-epimerase and an evaluation of the biochemical functions of the 4-O-beta-D-mannosyl-D-glucose phosphorylase-like protein, UnkA (2015), Biosci. Biotechnol. Biochem., 79, 969-977 .
[Saburi 2016] Saburi, W. Functions, structures, and applications of cellobiose 2-epimerase and glycoside hydrolase family 130 mannoside phosphorylases (2016), Biosci. Biotechnol. Biochem., 80, 1294-1305 .
[Park 2013] Park, C.; Kim, J.; Lee, S.; Kim, Y.; Kang, L.; Oh, D. Characterization of a recombinant mannobiose 2-epimerase from Spirochaeta thermophila that is suggested to be a cellobiose 2-epimerase (2013), Biotechnol. Lett., 35, 1873-1880 .
[Shen 2016] Shen, Q.; Zhang, Y.; Yang, R.; Pan, S.; Dong, J.; Fan, Y.; Han, L. Enhancement of isomerization activity and lactulose production of cellobiose 2-epimerase from Caldicellulosiruptor saccharolyticus (2016), Food Chem., 207, 60-67 .
[Wang 2015] Wang, M.; Yang, R.; Hua, X.; Shen, Q.; Zhang, W.; Zhao, W. Lactulose production from lactose by recombinant cellobiose 2-epimerase in permeabilised Escherichia coli cells (2015), Int. J. Food Sci. Technol., 50, 1625-1631 .
[Kuschel 2017] Kuschel, B.; Seitl, I.; Glueck, C.; Mu, W.; Jiang, B.; Stressler, T.; Fischer, L. Hidden reaction mesophilic cellobiose 2-epimerases produce lactulose (2017), J. Agric. Food Chem., 65, 2530-2539 .
[Krewinkel 2014] Krewinkel, M.; Gosch, M.; Rentschler, E.; Fischer, L. Epilactose production by 2 cellobiose 2-epimerases in natural milk (2014), J. Dairy Sci., 97, 155-161 .
[Krewinkel 2015] Krewinkel, M.; Kaiser, J.; Merz, M.; Rentschler, E.; Kuschel, B.; Hinrichs, J.; Fischer, L. Novel cellobiose 2-epimerases for the production of epilactose from milk ultrafiltrate containing lactose (2015), J. Dairy Sci., 98, 3665-3678 .
[Chen 2015] Chen, Q.; Zhang, W.; Zhang, T.; Jiang, B.; Mu, W. Characterization of an epilactose-producing cellobiose 2-epimerase from Thermoanaerobacterium saccharolyticum (2015), J. Mol. Catal. B, 116, 39-44 .
[Shen 2015] Shen, Q.; Zhang, Y.; Yang, R.; Hua, X.; Zhang, W.; Zhao, W. Thermostability enhancement of cellobiose 2-epimerase from Caldicellulosiruptor saccharolyticus by site-directed mutagenesis (2015), J. Mol. Catal. B, 120, 158-164 .
[Kuschel 2016] Kuschel, B.; Claaßen, W.; Mu, W.; Jiang, B.; Stressler, T.; Fischer, L. Reaction investigation of lactulose-producing cellobiose 2-epimerases under operational relevant conditions (2016), J. Mol. Catal. B, 133, S80-S87 .
[Chen 2017] Chen, Q.; Levin, R.; Zhang, W.; Zhang, T.; Jiang, B.; Stressler, T.; Fischer, L.; Mu, W. Characterisation of a novel cellobiose 2-epimerase from thermophilic Caldicellulosiruptor obsidiansis for lactulose production (2017), J. Sci. Food. Agric., 97, 3095-3105 .
[Park 2017] Park, A.R.; Kim, J.S.; Jang, S.W.; Park, Y.G.; Koo, B.S.; Lee, H.C. Rational modification of substrate binding site by structure-based engineering of a cellobiose 2-epimerase in Caldicellulosiruptor saccharolyticus (2017), Microb. Cell Fact., 16, 224 .
[Park 2016] Park, A.; Koo, B.; Kim, J.; Kim, E.; Lee, H. Lactulose production using immobilized cells including thermostable cellobiose 2-epimerase (2016), Microbiol. Biotechnol. Lett., 44, 504-511 .